CTNNA1: innate immunity interactions
Curated in InnateDB. Organism: Homo sapiens.

- APP interacts with CTNNA1 (physical association). protein array, PMID 21832049
- CDH1 physically interacts with CTNNA1 (physical interaction; CDH1 dna). coimmunoprecipitation, epithelial cell, prostate cancer cell line, PMID 11801604
- CDH24 physically interacts with CTNNA1 (physical interaction). anti tag coimmunoprecipitation, epithelial cell, epidermis, PMID 12734196
- CTNNA1 interacts with CEBPA (physical association; CTNNA1 dna). chromatin immunoprecipitation assay, myeloblast, promyelocytic leukemia cell line, PMID 20371743
- CTNNB1 physically interacts with CTNNA1 (physical interaction). coimmunoprecipitation, kidney cell line, PMID 15492215; pull down, PMID 7706414; two hybrid, PMID 15294866; coimmunoprecipitation, PMID 16184169
- Complex of 3 interactors (physical association). coimmunoprecipitation, epithelial cell, pancreatic adenocarcinoma cell line, PMID 16219695
- Complex of 3 interactors (physical association). coimmunoprecipitation, epithelial cell, pancreatic ductal carcinoma cell, PMID 16219695
- Complex of 3 interactors (physical association; CDH1 dna). chromatin immunoprecipitation assays, epithelial cell, pancreatic ductal carcinoma cell, PMID 16219695
- Complex of 5 interactors (physical interaction). anti tag coimmunoprecipitation, epithelial cell, epidermis, PMID 9700170
- ERBB2 physically interacts with CTNNA1 (physical interaction). coimmunoprecipitation, gastric adenocarcinoma cell line, PMID 7999105
- EZH2 interacts with CTNNA1 (physical association; CTNNA1 dna). chromatin immunoprecipitation assay, myeloblast, promyelocytic leukemia cell line, PMID 20371743
- SUZ12 interacts with CTNNA1 (physical association; CTNNA1 dna). chromatin immunoprecipitation assay, myeloblast, promyelocytic leukemia cell line, PMID 20371743